Automatic matches of the figure's words to Homo sapiens gene names (unchecked): NGF, TNF, FAS, FADD, TRAF2, TRADD, IGF1, SIRT1, MAP3K1, BAD, GC, SMAD2

Caption: The interaction between miRNAs and apoptosis pathway in GC. These miRNA-mRNA communications could greatly modulate GC apoptosis during the process of follicle atresia. MAP3K1, Mitogen-activated protein kinase 1; Klf4, Kruppel-like factor 4; SMAD2, SMAD family member 2; SMAD5, SMAD family member 5; SIRT1, NAD-dependent deacetylase sirtuin-1; IGF1, insulin like growth factor 1. Arrowhead line, promotion; Flat-end line, repression.
Paper: The Role of microRNAs in Ovarian Granulosa Cells in Health and Disease. Jiajie Tu, et al. Front Endocrinol (Lausanne). 2019;10:174. PMC6437095, F4
Pathway figure: Interaction between miRNAs and apoptosis pathway in GC
